Organism: Homo sapiens
Source: DisGeNet, disease

Members (2):
1. HPGD, SLCO2A1

Category: CRANIOOSTEOARTHROPATHY